Pathway: tRNA-queuosine biosynthesis
Organism: Thermotoga maritima (strain ATCC 43589 / DSM 3109 / JCM 10099 / NBRC 100826 / MSB8)

Class: tRNA modification

Member: S-adenosylmethionine:tRNA ribosyltransferase-isomerase, gene queA (TM_0574), UniProt Q9WZ44, EC 2.4.99.17
  7-aminomethyl-7-carbaguanosine(34) in tRNA + S-adenosyl-L-methionine = epoxyqueuosine(34) in tRNA + adenine + L-methionine + 2 H(+) [RHEA:32155]
  Location: Cytoplasm
Member: NADPH-dependent 7-cyano-7-deazaguanine reductase, gene queF (TM_0791), UniProt Q9WZP8, EC 1.7.1.13
  7-aminomethyl-7-carbaguanine + 2 NADP(+) = 7-cyano-7-carbaguanine + 2 NADPH + 3 H(+) [RHEA:13409]
  Location: Cytoplasm
  Function: Catalyzes the NADPH-dependent reduction of 7-cyano-7-deazaguanine (preQ0) to 7-aminomethyl-7-deazaguanine (preQ1).
  Evidence for the pathway: by sequence model
Member: Epoxyqueuosine reductase QueH, gene queH (TM_0731), UniProt Q9WZJ0, EC 1.17.99.6
  epoxyqueuosine(34) in tRNA + AH2 = queuosine(34) in tRNA + A + H2O [RHEA:32159] PMID:28128549
  Evidence for the pathway: curator inference (PMID:28128549)
Member: Queuine tRNA-ribosyltransferase, gene tgt (TM_1561), UniProt Q9X1P7, EC 2.4.2.29
  7-aminomethyl-7-carbaguanine + guanosine(34) in tRNA = 7-aminomethyl-7-carbaguanosine(34) in tRNA + guanine [RHEA:24104]
  Cofactors: Zn(2+)
  Function: Catalyzes the base-exchange of a guanine (G) residue with the queuine precursor 7-aminomethyl-7-deazaguanine (PreQ1) at position 34 (anticodon wobble position) in tRNAs with GU(N) anticodons (tRNA-Asp, -Asn, -His and -Tyr). Catalysis occurs through a double-displacement mechanism. The nucleophile active site attacks the C1' of nucleotide 34 to detach the guanine base from the RNA, forming a covalent enzyme-RNA intermediate. The proton acceptor active site deprotonates the incoming PreQ1, allowing a nucleophilic attack on the C1' of the ribose to form the product. After dissociation, two additional enzymatic reactions on the tRNA convert PreQ1 to queuine (Q), resulting in the hypermodified nucleoside queuosine (7-(((4,5-cis-dihydroxy-2-cyclopenten-1-yl)amino)methyl)-7-deazaguanosine).
  Evidence for the pathway: by sequence model
